Cpxm1 (MGI:MGI:1934569)
Organism: Mus musculus
Type: Gene Ontology causal activity model

Annotated activities:
- Cpxm1 acts causally upstream of or within not proteolysis [direct assay: PMID 10073577]
- Cpxm1 has not carboxypeptidase activity [direct assay: PMID 10073577]
Other statements:
- Cpxm1 (located in extracellular region) [direct assay: PMID 10073577]